GAD1
Type: protein
Organism: Homo sapiens
Identifier: Q99259
Protein name: Glutamate decarboxylase 1

Targets:
- GAD1 up-regulates the quantity of gamma-aminobutyric acid (small molecule) by chemical modification. PMID 32041144
- GAD1 down-regulates the quantity of L-glutamate(1-) (small molecule) by chemical modification. PMID 32041144